# Deltamethrin
KEGG compound C10985
Also called: Decamethrin

Properties
- Formula: C22H19Br2NO3
- Exact mass: 502.9732
- Mol weight: 505.20

Classification
- Pesticides > Pesticides > Insecticides > Pyrethroid insecticides

Comment
- Same as: D07785

Cross-references
- CAS: 52918-63-5
- PubChem: 13168
- ChEBI: 4388
- NIKKAJI: J10.082J
